MNXR203383: reaction in the MetaNetX namespace

Reaction: CO2 + 3-oxocapnine + CoA = H(+) + isopentadecanoyl-CoA + L-cysteate
Mass and charge balanced.

The same reaction in each source database:
- Rhea 81571: isopentadecanoyl-CoA + L-cysteate + H(+) = 3-oxocapnine + CO2 + CoA
